Fatty acid biosynthesis in Clostridium botulinum (strain Langeland / NCTC 10281 / Type F)

Class: Lipid metabolism

Member: Beta-ketoacyl-[acyl-carrier-protein] synthase III, gene fabH (CLI_3829), UniProt A7GJJ9, EC 2.3.1.180
  malonyl-[ACP] + acetyl-CoA + H(+) = 3-oxobutanoyl-[ACP] + CO2 + CoA [RHEA:12080]
  Location: Cytoplasm
  Function: Catalyzes the condensation reaction of fatty acid synthesis by the addition to an acyl acceptor of two carbons from malonyl-ACP. Catalyzes the first condensation reaction which initiates fatty acid synthesis and may therefore play a role in governing the total rate of fatty acid production. Possesses both acetoacetyl-ACP synthase and acetyl transacylase activities. Its substrate specificity determines the biosynthesis of branched-chain and/or straight-chain of fatty acids.
  Evidence for the pathway: by sequence model
